Chlorophyll biosynthesis (light-independent) in Prochlorococcus marinus (strain MIT 9313)

Class: Porphyrin-containing compound metabolism

Member: Magnesium-protoporphyrin IX monomethyl ester [oxidative] cyclase, gene acsF (PMT_2196), UniProt Q7V3Y9, EC 1.14.13.81
  Mg-protoporphyrin IX 13-monomethyl ester + 3 NADPH + 3 O2 + 2 H(+) = 3,8-divinyl protochlorophyllide a + 3 NADP(+) + 5 H2O [RHEA:33235]
  Cofactors: Fe cation
  Function: Catalyzes the formation of the isocyclic ring in chlorophyll biosynthesis. Mediates the cyclase reaction, which results in the formation of divinylprotochlorophyllide (Pchlide) characteristic of all chlorophylls from magnesium-protoporphyrin IX 13-monomethyl ester (MgPMME).
  Evidence for the pathway: by sequence model
Member: Light-independent protochlorophyllide reductase subunit B, gene chlB (PMT_1216), UniProt Q7V6E8, EC 1.3.7.7
  chlorophyllide a + oxidized 2[4Fe-4S]-[ferredoxin] + 2 ADP + 2 phosphate = protochlorophyllide a + reduced 2[4Fe-4S]-[ferredoxin] + 2 ATP + 2 H2O [RHEA:28202]
  Cofactors: [4Fe-4S] cluster
  Function: Component of the dark-operative protochlorophyllide reductase (DPOR) that uses Mg-ATP and reduced ferredoxin to reduce ring D of protochlorophyllide (Pchlide) to form chlorophyllide a (Chlide). This reaction is light-independent. The NB-protein (ChlN-ChlB) is the catalytic component of the complex.
  Evidence for the pathway: by sequence model
Member: Light-independent protochlorophyllide reductase iron-sulfur ATP-binding protein, gene chlL (PMT_1217), UniProt Q7V6E7, EC 1.3.7.7
  chlorophyllide a + oxidized 2[4Fe-4S]-[ferredoxin] + 2 ADP + 2 phosphate = protochlorophyllide a + reduced 2[4Fe-4S]-[ferredoxin] + 2 ATP + 2 H2O [RHEA:28202]
  Cofactors: [4Fe-4S] cluster
  Evidence for the pathway: by sequence model
Member: Light-independent protochlorophyllide reductase subunit N, gene chlN (PMT_1215), UniProt Q7V6E9, EC 1.3.7.7
  chlorophyllide a + oxidized 2[4Fe-4S]-[ferredoxin] + 2 ADP + 2 phosphate = protochlorophyllide a + reduced 2[4Fe-4S]-[ferredoxin] + 2 ATP + 2 H2O [RHEA:28202]
  Cofactors: [4Fe-4S] cluster
  Function: Component of the dark-operative protochlorophyllide reductase (DPOR) that uses Mg-ATP and reduced ferredoxin to reduce ring D of protochlorophyllide (Pchlide) to form chlorophyllide a (Chlide). This reaction is light-independent. The NB-protein (ChlN-ChlB) is the catalytic component of the complex.
  Evidence for the pathway: by sequence model
